MNXR192708: [sulfatase]-L-serine:S-adenosyl-L-methionine oxidoreductase (3-oxo-L-alanine-forming)

Reaction: 5'-deoxyadenosine (MNXM1103313) + H(+) (MNXM1) + L-methionine (MNXM738804) + [Sulfatase]-3-oxo-L-alanine (MNXM743692) = [Sulfatase]-L-serine (MNXM1133734) + S-adenosyl-L-methionine (MNXM1363767)
Mass and charge balanced.
Compounds:
- 5'-deoxyadenosine (MNXM1103313; chebi:17319), C10H13N5O3, charge 0, SMILES C[C@H]1O[C@@H](N2C=NC3=C2N=CN=C3N)[C@H](O)[C@@H]1O
- H(+) (MNXM1; mnx:PROTON), H, charge 1, SMILES [H+]
- L-methionine (MNXM738804; chebi:57844), C5H11NO2S, charge 0, SMILES CSCC[C@H]([NH3+])C(=O)[O-]
- [Sulfatase]-3-oxo-L-alanine (MNXM743692; keggC:C21741), C3H4N2O2*2, charge 0, SMILES [*]NC(=O)[C@H](C=O)N[*]
- [Sulfatase]-L-serine (MNXM1133734; keggC:C22227), C3H6N2O2*2, charge 0, SMILES [*]NC(=O)[C@H](CO)N[*]
- S-adenosyl-L-methionine (MNXM1363767; chebi:59789), C15H23N6O5S, charge 1, SMILES C[S+](CC[C@H]([NH3+])C(=O)[O-])C[C@H]1O[C@@H](N2C=NC3=C2N=CN=C3N)[C@H](O)[C@@H]1O
EC numbers: 1.1.98.7 (serine-type anaerobic sulfatase-maturating enzyme)

The same reaction in each source database:
- KEGG R12569 ([sulfatase]-L-serine:S-adenosyl-L-methionine oxidoreductase (3-oxo-L-alanine-forming)): [Sulfatase]-L-serine + S-Adenosyl-L-methionine <=> [Sulfatase]-3-oxo-L-alanine + 5'-Deoxyadenosine + L-Methionine
